Identification and Characterization of Enzymes Involved in the Biosynthesis of Pyrimidine Nucleoside Antibiotics
Identification and Characterization of Enzymes Involved in the Biosynthesis of Pyrimidine Nucleoside Antibiotics. M. McErlean, et al. Nat Prod Rep. ;38(7):1362-1407. PMC9483940, F10

Biosynthesis of jawsamycin. (A) Genetic organization of the biosynthetic gene cluster. NCBI accession number is jawsamycin (jaw) from Streptomyces roseoverticillatus HP-891, AB920328. (B) Pathway for the biosynthesis and convergence of the disaccharide core and pseudo-tripeptide. Proteins labelled in bold blue have been functionally assigned in vitro using recombinant enzymes. aKG, a-ketoglutarate; Succ., succinate; ACP, acyl carrier protein; 2-oxo-MTB, 2-oxo-4-methylthio-butanoate; PLP, pyridoxal-5’-phosphate.

Possible Homo sapiens genes, matched automatically to the figure's text: NDUFAB1, CPAT1, PLP1, PTHLH, PRDX5, PDXP, MT1JP, NCAPG2, IRAG2
